tmie (ZFIN:ZDB-GENE-061207-9)
GO-CAM causal activity model. Organism: Danio rerio.

Annotated activities:
- tmie acts causally upstream of or within auditory receptor cell stereocilium organization [PMID 30726219]
- tmie acts causally upstream of or within neuromast development [PMID 19934034]
- tmie acts causally upstream of or within inner ear development [PMID 19934034]
- tmie acts causally upstream of or within posterior lateral line neuromast primordium migration [PMID 18330929]
- tmie acts causally upstream of or within sensory perception of sound [PMID 19934034]
- tmie acts causally upstream of or within semicircular canal morphogenesis [PMID 18330929]